Pathway figure: Pseudomonas aeruginosa as a Model To Study Chemosensory Pathway Signaling
Paper: Pseudomonas aeruginosa as a Model To Study Chemosensory Pathway Signaling. Miguel A. Matilla, et al. Microbiol Mol Biol Rev. 2021 Mar;85(1):e00151-20. PMC7849354, F3
Automatic matches of the figure's words to Homo sapiens gene names (unchecked): HBM, F7, ACF

Caption: Chemoreceptor repertoire of P. aeruginosa PAO1. Ligand-binding domains with parallel helix or α/β folds are shown in blue and orange, respectively. HAMP (histidine kinases, adenyl cyclases, methyl-accepting proteins, and phosphatases) and signaling domains are represented as green cylinders, whereas transmembrane regions and signaling domains are shown in blue. No HAMP domains were identified in Aer, BdlA, McpA, McpS, and PA4290. McpB/Aer2 is the only chemoreceptor that carries a C-terminal pentapeptide (in red) that acts as an additional CheR binding site (). 4HB, four helix bundle; Cache, calcium channels and chemotaxis receptors; HBM, helical bimodular; PilJ, N-terminal domain of type IV pilus chemoreceptor; NIT, nitrate and nitrite sensing; PAS, Per-Arnt-Sim. Chemoreceptors are present in higher oligomeric states in vivo but are shown as monomers for simplicity. The assignment of P. aeruginosa PAO1 chemoreceptors to their respective chemosensory pathways was reported by Ortega et al. ().
